Organism: Homo sapiens

Regulation collected from pathway and interaction resources:
1. MAPK14 (Mitogen-activated protein kinase 14) acts on [this gene product] [HINT, HPRD, InnateDB, IntAct, KEGG, Lit-BM-17, PhosphoPoint, SPIKE; PMID 11279118, 17255949, 20213747, 23904011, 28628118, 32707033, 33961781, 9162092, 7750576, 8622669, 12384504, 12589052, 7839144, 9841871, 23602568, 26186194, 16189514]
2. MAP3K5 (Mitogen-activated protein kinase kinase kinase 5) activates [this gene product] [ACSN, Cui2007, HINT, HPRD, InnateDB, IntAct, KEGG, NCI-PID, PhosphoSite, SIGNOR, SPIKE, SignaLink3, Wang, iPTMnet, phosphoELM; PMID 11274345, 12655147, 12738796, 18855897, 21614932, 16709866, 19805025, 19880523, 21771788, 19920149, 8974401, 11029458, 23331499]
3. TAOK2 (Serine/threonine-protein kinase TAO2) activates [this gene product] [ACSN, HPRD, InnateDB, Lit-BM-17, NCI-PID, SIGNOR, SignaLink3, Wang, iPTMnet; PMID 11274345, 12738796, 18855897, 21614932, 10497253, 11279118, 9786855, 25241761, 17396146, 23331499]
4. MAP3K4 (Mitogen-activated protein kinase kinase kinase 4) activates [this gene product] [ACSN, HINT, HPRD, InnateDB, KEGG, Lit-BM-17, PhosphoPoint, SIGNOR, Wang; PMID 11274345, 12738796, 18855897, 21614932, 15866172, 9841871, 25241761, 9305639]
5. TAOK1 (Serine/threonine-protein kinase TAO1) activates [this gene product] [ACSN, HPRD, NCI-PID, SIGNOR, SignaLink3, Wang, iPTMnet; PMID 11274345, 12738796, 18855897, 21614932, 10497253, 9786855, 17396146, 23331499]
6. GADD45B (Growth arrest and DNA damage-inducible protein GADD45 beta) activates [this gene product] [ACSN, NCI-PID, Wang; PMID 11274345, 12738796, 18855897, 21614932, 11175814, 12213961]
7. GADD45G (Growth arrest and DNA damage-inducible protein GADD45 gamma) activates [this gene product] [ACSN, NCI-PID, Wang; PMID 11274345, 12738796, 18855897, 21614932, 11175814, 12213961]
8. TAOK3 (Serine/threonine-protein kinase TAO3) activates [this gene product] [ACSN, KEGG, NCI-PID, Wang; PMID 11274345, 12738796, 18855897, 21614932, 17396146, 9786855]
9. MAP3K7 (Mitogen-activated protein kinase kinase kinase 7) activates [this gene product] [Cui2007, KEGG, KEGG-MEDICUS, Macrophage, SIGNOR, SignaLink3, Wang; PMID 12791976, 17299140, 21902831, 23331499, 8663074]
10. PAK1 (Serine/threonine-protein kinase PAK 1) activates [this gene product] [NCI-PID, Wang; PMID 11304531, 11309380, 14970210, 15677464, 7592586]
11. RIPK1 (Receptor-interacting serine/threonine-protein kinase 1) activates [this gene product] [ACSN, KEGG, Wang; PMID 11274345, 12655147, 12738796, 18855897, 21614932]
12. TNFRSF1A (Tumor necrosis factor receptor superfamily member 1A) activates [this gene product] [ACSN, Wang; PMID 11274345, 12655147, 12738796, 18855897, 21614932]
13. TRADD (Tumor necrosis factor receptor type 1-associated DEATH domain protein) activates [this gene product] [ACSN, Wang; PMID 11274345, 12655147, 12738796, 18855897, 21614932]
14. TRAF2 (TNF receptor-associated factor 2) activates [this gene product] [ACSN, Wang; PMID 11274345, 12655147, 12738796, 18855897, 21614932]
15. MAP3K1 (Mitogen-activated protein kinase kinase kinase 1) activates [this gene product] [Cui2007, KEGG, Kinexus, NCI-PID, Wang; PMID 11971971, 7839144, 17143273, 9639556]
16. MAP3K3 (Mitogen-activated protein kinase kinase kinase 3) activates [this gene product] [InnateDB, KEGG, Kinexus, SIGNOR, Wang, iPTMnet; PMID 12761204, 11971971, 7839144, 9162092]
17. DYRK1B (Dual specificity tyrosine-phosphorylation-regulated kinase 1B) acts on [this gene product] [HINT, HPRD, InnateDB, PhosphoPoint, SPIKE; PMID 11980910, 12384504, 17145710]
18. LRRK2 (Leucine-rich repeat serine/threonine-protein kinase 2) activates [this gene product] [HINT, SIGNOR, SPIKE; PMID 19302196, 20067578, 20173330]
19. [this gene product] ([this gene product]) acts on [this gene product] [HINT, InnateDB, PhosphoSite, iPTMnet, phosphoELM; PMID 7839144, 9162092, 8622669]
20. PKN1 (Serine/threonine-protein kinase N1) activates [this gene product] [NCI-PID, SPIKE, Wang; PMID 11238375, 12761180, 17145710]
21. CDC42 (Cell division control protein 42 homolog) activates [this gene product] [KEGG, NCI-PID, Wang; PMID 11704645, 14724572]
22. MAP3K11 (Mitogen-activated protein kinase kinase kinase 11) activates [this gene product] [HPRD, PhosphoSite, SIGNOR, SignaLink3, Wang, iPTMnet, phosphoELM; PMID 9003778, 23331499]
23. MAP3K20 (Mitogen-activated protein kinase kinase kinase 20) activates [this gene product] [SignaLink3; PMID 11836244, 23331499]
24. MAPK1 (Mitogen-activated protein kinase 1) activates [this gene product] [SignaLink3; PMID 16709866, 23331499]
25. BRAF (Serine/threonine-protein kinase B-raf) activates [this gene product] [NCI-PID, Wang; PMID 16157584]
26. MAP3K10 (Mitogen-activated protein kinase kinase kinase 10) activates [this gene product] [NCI-PID, Wang; PMID 9639556]
27. MAP3K8 (Mitogen-activated protein kinase kinase kinase 8) activates [this gene product] [HPRD, PhosphoSite, SPIKE, iPTMnet, phosphoELM; PMID 17637696]
28. MAPK12 (Mitogen-activated protein kinase 12) acts on [this gene product] [HPRD, PhosphoPoint; PMID 11062067]
29. MAPK3 (Mitogen-activated protein kinase 3) acts on [this gene product] [HPRD, InnateDB, NetPath, PhosphoPoint; PMID 8226933]
30. Signalling regulators without a cited paper, each activates [this gene product]: AGFG1, DCAF1, NR2C2, RAP1A, RPAIN, TERF2IP [KEGG]; CALM1, CALM2, CALM3, CAMK2B, CXCL10, CXCL11, CXCL9, CXCR3, DAXX, FAS, FASLG, FPR1, GNA15, GNB1, GNGT1, MAP3K13, PF4, RAC2, RAC3, TAB2, TGFB1, TNF [Wang]; GNA11, IL1B, PTK2B, TAB1, TRAF6 [Cui2007, Wang]; MAP3K2, MAP3K6, RAC1 [KEGG, Wang]; MAP3K7+TAB1, MAP3K7+TAB2, MAP3K7+TAB2+TRAF6 [KEGG-MEDICUS]
31. Signalling regulators without a cited paper, each inhibits [this gene product]: PEBP1 [Wang]; PPM1A [KEGG, Wang]
32. NFYA (Nuclear transcription factor Y subunit alpha) induces transcription of [this gene product] [NTNU.Curated, ReMap, DoRothEA confidence D; PMID 20223820]
33. TP53 (Cellular tumor antigen p53) induces transcription of [this gene product] [ExTRI, NTNU.Curated, ReMap, DoRothEA confidence D; PMID 20223820]
34. ZFP42 (Zinc finger protein 42 homolog) represses transcription of [this gene product] [ExTRI, NTNU.Curated; PMID 20463961]
35. hsa-miR-20;hsa-miR-20a targets the mRNA of [this gene product] [miRTarBase; PMID 22696064]
36. hsa-miR-21 targets the mRNA of [this gene product] [miRTarBase; PMID 24112539]
37. hsa-miR-214 targets the mRNA of [this gene product] [miR2Disease, miRTarBase; PMID 19859982]
38. Small molecules without a cited paper, each acts on [this gene product]: 10288191, 11707110, 16222096, 44462760 [CancerDrugsDB]
39. Phosphorylation at Ser189 by [this gene product] [KEA; PMID 7839144, 8622669]
40. Phosphorylation at Thr193 by [this gene product] [KEA; PMID 7839144, 8622669]
41. Phosphorylation at Ser218 by TAOK2 [NCI-PID, SIGNOR; PMID 11279118, 17396146, 9786855]; MAP3K1 [KEA, NCI-PID; PMID 11971971, 17143273, 9639556]; [this gene product] [HPRD, KEA, PhosphoSite, phosphoELM; PMID 7839144, 8622669]; TAOK1 [NCI-PID, SIGNOR; PMID 17396146, 9786855]; MAP3K5 [HPRD, NCI-PID, PhosphoSite, SIGNOR, phosphoELM; PMID 19920149, 8974401]; MAP3K3 [KEA, PhosphoSite, SIGNOR; PMID 11971971, 9162092]; MAP3K11 [HPRD, PhosphoSite, phosphoELM]; MAP3K8 [HPRD, PhosphoSite, phosphoELM]
42. Phosphorylation at Thr222 by MAP3K1 [KEA, NCI-PID; PMID 7839144, 17143273, 9639556]; [this gene product] [HPRD, KEA, PhosphoSite, phosphoELM; PMID 7839144, 8622669]; MAP3K3 [KEA; PMID 7839144]; MAP3K11 [HPRD, PhosphoSite, phosphoELM]
43. Phosphorylation at Ser223 by [this gene product] [KEA; PMID 7839144, 8622669]
44. Phosphorylation at Thr227 by [this gene product] [KEA; PMID 7839144, 8622669]
45. Binding partners, no direction known: ARRB1 [InnateDB, Lit-BM-17; PMID 16709866]; MAP2K6 [Cui2007, HINT, IntAct, Lit-BM-17, Wang; PMID 32707033, 33961781, 25241761, 26186194]

Intercellular roles and location: intracellular, receptor
SIGNOR pathways: COVID-19 Causal Network; P38 Signaling; SARS-CoV MAPK PERTURBATION; TGF-beta Signaling; TNF-alpha Signaling; Toll like receptors
NetPath pathways: Epidermal growth factor receptor (EGFR); Interleukin-1 (IL-1); Leptin; Thyroid-stimulating hormone (TSH); Transforming growth factor beta (TGF-beta) receptor; Tumor necrosis factor (TNF) alpha
SignaLink pathways: Receptor tyrosine kinase; TGF

Target: MAP2K3
Identifier: P46734
Protein name: Dual specificity mitogen-activated protein kinase kinase 3